SNX482
Type: peptide

Targets:
- Cav2.3 [CACNA1E] (gating inhibitor, antagonist, selective; pIC50 7.5-8.0; human; PMID 9799496)
- Cav2.3 [Cacna1e] (gating inhibitor, antagonist; pIC50 7.1-8.2; rat; PMID 10627594, 11423396)